Pyridoxal-5-phosphate biosynthesis
Source: PANTHER, through Pathway Commons. Organism: Homo sapiens.
Pathway Commons derived these pairs by rule from the database's reactions. Any PMIDs belong to those reactions, and may not test the pair.

Binary relations derived from the pathway's reactions:
pyridoxine 5'-phosphate is consumed under control of PNPO [PMID 15182361].
glutamate(2-) is consumed under control of PSAT1.
Each of 3-amino-2-oxopropyl phosphate, 1-deoxy-D-xylulose 5-phosphate is used to produce pyridoxine 5'-phosphate.
pyruvate is used to produce 1-deoxy-D-xylulose 5-phosphate.
pyridoxine 5'-phosphate is used to produce hydrogen peroxide [PMID 15182361]; pyridoxal 5'-phosphate.
glutamate(2-) is used to produce 2-oxoglutarate(2-).
PNPO controls production of hydrogen peroxide [PMID 6380540, 12824491, 15182361]; pyridoxal 5'-phosphate.
PSAT1 controls production of 2-oxoglutarate(2-) [PMID 12633500].
3-amino-2-oxopropyl phosphate reacts with 1-deoxy-D-xylulose 5-phosphate.

Genes (2): PNPO, PSAT1
Small molecules (8): 1-deoxy-D-xylulose 5-phosphate; 2-oxoglutarate(2-); 3-amino-2-oxopropyl phosphate; glutamate(2-); hydrogen peroxide; pyridoxal 5'-phosphate; pyridoxine 5'-phosphate; pyruvate